Cyclosporine (part 3 of 7)
Homo sapiens, Comparative Toxicogenomics Database, MeSH D016572

- ZNF195, ZNF273, ZNF276, ZNF277, ZNF280A, ZNF296, NOAZFP, ZNF333, ZNF33B, ZNF34, ZNF383, ZNF384, ZNF430, ZNF44, ZNF451, ZNF496, ZNF513, ZNF554, ZNF556, ZNF561, ZNF562, ZNF57, ZNF570, ZNF574, ZNF579, ZNF581, ZNF598, ZNF621, ZNF627, ZNF628, ZNF639, ZNF641, ZNF721, ZNF77, ZNF800, ZNF805, ZNF816, ZNF823, ZRSR2, ZSCAN9, ZUP1, ZXDB, ZXDC, ZYX (PMID 25562108)
- A1BG, ABCB4, ABCG2, ACACB, ACOT13, ACOT4, ACSM3, ACSS2, ADHFE1, ADRB2, AGAP1, AKAP17A, AKTIP, ALPK1, ANAPC16, ANKRD33, ANKRD37, ANO1, APOBEC3B, APTR, AQP11, AQP9, ARHGAP20, ARHGAP32, ARL14, ASGR1, ASL, ATP6AP1L, AZGP1, B4GAT1, BABAM1, BBS12, BCAS1, BEX4, BORA, C16orf95, C17orf58, C1orf53, CAPN12, CAPN5, CAPN8, CARINH, CCDC149, CCDC163, CDK5RAP3, CENPV, CFAP44, CFAP68, CHCHD5, CIDEC, CIMAP1B, CLDN12, CLDN7, CMPK2, CNDP1, CNIH3, COBLL1, COMTD1, COXFA4L3, CPAMD8, CPM, CPN2, CRNDE, CRYBA2, CRYBG1, CRYM, CTBS, CTSS, CUTALP, CYB5R2, CYP39A1, CYP51A1, DANCR, DAPK1-IT1, DCAF10, DCLRE1A, DDC, DDX60, DENND4B, DET1, DHCR7, DHRS2, DHRS9, DISP1, DLEU1, DLGAP1-AS1, DLGAP1-AS2, DNAAF11, DPY19L2P3, DRAIC, DTWD1, DYNC1I1, EBAG9, ECH1, ECSIT, EEF1AKMT3, EFNA1, EIF1AY, ELOA-AS1, ELOVL6, EML2-AS1, EML5, ENPP7, EPS15L1, ERCC8, ETFBKMT, F7, FABP1, FAM120AOS, FAM13A-AS1, FAM149A, FAM174B, ZBED8, FAM222A, FAN1, FBXO5, FGD5-AS1, FGF14, FGF2, FHDC1, FIBIN, FKBP15, FLVCR1-DT, FOXN3-AS1, FOXP2, FRY, FTCDNL1, FXN, G0S2, GBP3, GLG1, GLT8D1, GMDS, GNE, GOLM2, GPER1, GPR160, GSAP, HADH, HAL, HAO1, HAUS4, HCG18, HDDC3, HEMK1, HINT2, HK2, HMGB2, HOOK1, HPRT1 (PMID 27989131)
- HPS5, HSD17B8, HSPB9, IDH1, IFIH1, IFT46, IFT88, IGFALS, ILF3-DT, IMPA2, IMPACT, INSC, ITGA6, JTB, KANSL1-AS1, KANSL3, KCNK6, KICS2, KIF3B, KLHDC2, KLHL2, KLKB1, LAMB3, LINC00513, LINC00525, LINC00886, LINC01003, LINC01128, LINC01278, LIPC, LRRC2, LRTOMT, LY75, LYG1, MAP2K6, MASTL, MAT1A, MCEE, MET, METTL25B, MFSD11, MFSD2A, MFSD8, MGAT2, MIR130B, MIR186, MIR222, MIR3651, MIR3945, MIR4481, MIR4496, MIR4534, MIR4659A, MIR4778, MIR520B, MIR520E, MIR5703, MIR570HG, MIR5787, MIR6129, MIR630, MIR6722, MIX23, MLPH, MOB3B, MPC1, MPDZ, MPI, MSMO1, MST1L, MT1G, MYOM1, NAP1L2, NAPB, NBR2, NDUFAB1, NDUFAF3, NEK4, NFYC, NME5, NOD2, NPL, NR0B1, NRTN, NT5C, NUB1, NUDT16L2P, NUDT4, OAF, OAT, OSCP1, OSER1-DT, PAN2, PAPSS2, PARG, PAXIP1-AS2, PCBD2, PCSK9, PDK4, PDZD11, PECR, PEX12, PFKFB1, PHKB, PHYHD1, PHYKPL, PIERCE2, PIGK, PIGP, PIK3C2G, PITPNA-AS1, PKHD1, PKIB, PKM, PLEKHM3, POLR1H, POLR1HASP, POLR2I, PON3, POU2AF3, PPIA, PPP1CB, PPP1R11, PPP1R14C, PPP1R1A, PPP1R26, PPP1R3E, PRG4, PRIM1, PRKAG2, PRKAG2-AS1, PRKX, PROX1, PRR34-AS1, PRSS3P2, PSG1, PSG4, PSG9, PTCHD3P1, PTER, RALGPS2, RAPGEF5, RASSF6, RETREG1, REX1BD, RFC1, RFESD, RFT1, RHCG, RNASEH2A (PMID 27989131)
- RNF125, RNF13, RNF135, RNF145, RSAD1, RSAD2, RTN4R, RTP3, SAR1B, SBF2-AS1, SCGN, SECISBP2, SEPTIN4, SERPINC1, SERPING1, SFT2D2, SFXN2, SGK2, SH3BGR, SLC17A3, SLC19A2, SLC22A3, SLC25A26, SLC25A27, SLC25A45, SLC35D2, SLC35F5, SLC39A11, SLC43A1, SLC44A1, SLC67A2, SLC6A20, SLC9A8, SMIM2-AS1, SNHG17, SNORC, SNORD104, SNTB1, SORL1, SP2-AS1, SPATA41, SPCS2, SPIDR, SPRY1, SRR, ST3GAL4, STOX2, SYNJ2, SYT17, TACC1, TAF1A-AS1, TAPBPL, TBC1D8B, TDP2, THAP10, THAP5, THAP9-AS1, THOC6, THSD4, TIFA, TIMP3, TM4SF5, TMBIM6, TMED6, TMEM100, TMEM120A, TMEM144, TMEM17, TMEM218, TMEM220, TMEM38B, TMEM44-AS1, TMIE, TMOD1, TNFSF4, TOR2A, TOX2, TRAPPC12, TRDMT1, TRIM31, TSPAN13, TSPO2, TUBGCP3, UBA5, UCHL1, UMAD1, UPB1, USP30-AS1, VLDLR-AS1, VNN3P, VRK3, WNT5A, XAGE3, XDH, XK, XYLB, ZDHHC4, ZEB1-AS1, ZFAND4, ZFP69, ZNF365, ZNF596, ZNF706, ZNF75D (PMID 27989131)
- ABCA5, ABRACL, ACTA1, AHR, ANG, ANGPTL8, ANTXR2, AQP3, ARRDC3, ARSG, ATOSA, BBIP1, DEMA1, MISO1, C5, C8B, CCN1, CCN2, CDKN2B, CLK4, CORO2B, CPLX1, DEPP1, DHFR2, DYDC2, ENPP1, ESAM, F2RL1, FGL1, FKBP2, GOLT1A, GPR137B, GPX8, HCST, HP, HYCC2, IGFBP4, LETM2, MAP1B, MAPK6, MICAL1, MIGA1, MST1, MYL9, NPHP3, NRP1, NT5E, ODR4, ORM1, PAEP, PCK2, PCMTD1, PIM1, PLAUR, PLSCR4, PPL, PROM1, RGCC, RGS20, RIN2, RRN3P3, SH2D5, SH3BGRL3, SLC16A4, SLC67A1, SMPDL3A, SYNGR3, TAGLN, TFF1, TTC14, TUBB2B, TXNIP, UGT2B4, VLDLR, ZNF652 (PMID 21632981)
- ABCA3, ABCF2, AKR1C2, BST2, TSLIG2, CALR, CASP1, CCNL2, DAZ4, DMPK, DMWD, DNASE2, ECM2, EPS8L2, FUT1, GCDH, GPC4, GPR19, GRN, H2AC25, HERC6, HFE, HLA-C, HLA-E, HLA-G, HLA-J, HMG20B, HPN, IFI44, IFI44L, IFIT3, IL27RA, ISG15, ITGB4, LIN7B, LY6E, MACROD1, MAPK3, MAST1, MFAP3L, OAS1, OAS2, OAS3, OASL, P2RX4, PHC3, PIDD1, PPCDC, PSAT1P1, RECQL5, RIGI, RLN2, RPS6P25, RTP4, SAA2, SEZ6L2, SP100, SP110, STAT1, STAT2, SYCE2, TBC1D3, TBC1D3B, TBC1D3F, TBC1D3H, TM6SF1, TNFSF10, TRIM68, TRPM3, ULK2, USP18 (PMID 22147139)
- ALDH1L2, ARG2, ASNS, ATF3, BEX2, CHAC1, CRELD1, CRELD2, CTH, CYFIP2, DDIT3, DNAJB9, DNAJC3, ERO1B, EXOSC6, FOXO6, GDF15, HERPUD1, HKDC1, HSP90B1, HSPA5, HYOU1, INHBE, KLF15, LURAP1L, MANF, NIBAN1, NUPR1, RSBN1L, SDF2L1, SEL1L, SLC3A2, SLC7A11, SLFN5, STC2, TRIB3, ZFAND2A (PMID 19159671)
- ALDOA, ALS2CL, ANKRA2, BEND6, BNIP3, COL24A1, DDX24, DHX37, DPP9, EXOC7, FBXO22, HTATIP2, INSIG1, KEAP1, MAPRE2, ME1, OXSM, PFKFB4, POLR3F, PRKAB2, RFFL, RO60, RPS27L, SLC2A1, SLC6A9, WDR7, XBP1, YEATS2, YTHDC2 (PMID 25596134)
- AREG, ASS1, BCL2L13, CCL4, CSF1R, CYP26A1, DBNDD2, DOCK2, EGFL6, FOLH1, GLI3, GSC, IFNGR1, LINC02806, MYBL1, NMRAL2P, STAT4, TPPP3, VEGFD (PMID 33631201)
- ALB, ALDH2, APOA1, CES1, CNDP2, DDX17, FGA, FGG, GNB1, JUP, KHSRP, KRT1, KRT10, KRT8, LMNA, MTTP, NSF, SEC23A (PMID 21163907)
- CYP2B6, IL1B, NLRP3, NR1I3, SLCO1B3 (PMID 34681664)
- ATG7, DNAJC6, MAP2K2, RIPK1 (PMID 32152650)
- CYP3A4, CYP3A5, CYP3A7, NR3C1 (PMID 12673034)
- ADH1A, AMIGO2, HNF4A (PMID 30008028)
- CTSL, MMP1, TIMP1 (PMID 10914799)
- CYBA, NOS3, TGFB1 (PMID 12352326)
- SLC20A1, SLCO2B1, SLCO4A1 (PMID 24907557)
- ATF4, HMOX1 (PMID 24973091)
- FGF7, HGF (PMID 15250830)
- ABCB1 (PMID 12387747)
- ACAT2 (PMID 38953992)
- CXCL2 (PMID 38447685)
- DGAT2 (PMID 28903485)
- HAS1 (PMID 38729283)
- HMGCR (PMID 17516993)
- HMGCS1 (PMID 24356939)
- IL12RB2 (PMID 11438525)
- NOS2 (PMID 10760090)
- SQLE (PMID 32253466)

Cyclosporine results in decreased methylation of promoter:
- ABCA8, ACAA1, ACBD4, ACSL1, ACSM2A, ADCYAP1, ADGRB3, ADORA3, ADRA2A, AGBL4, AGPAT3, AGRN, AGTR1, AHNAK, AHRR, AKAP17A, ALDH3B1, ANKRD31, ANKRD36B, ARAP1, ARHGEF10, ARHGEF10L, ARID3C, ARL4D, ASMT, ASMTL, ATP6V0E2, ATP6V0E2-AS1, ATXN7L1, B4GALT3, B9D1, BCYRN1, BEND5, BET1L, BRD1, BSX, BTBD2, BTD, C1QTNF7, C3orf36, CACNA1B, CACNA2D2, CALN1, CAMKK1, CAMLG, CARD9, CBARP, CCN3, CD5, CDC123, CDC34, CDK14, CDK2AP1, CDNF, CEP250, CFTR, CHRND, CHST9, CIAO3, CMSS1, CNTROB, COA5, COL18A1, CPNE6, CPXM1, CRABP2, CRIP3, CTCFL, CUTC, CYB561D2, DCAF8, DCHS1, DCLK2, DGAT1, DLX3, DNLZ, DNMT3A, DOC2A, DTX4, DUSP13B, EFNA2, EGFLAM, EHMT1, EIF4A1, EP400, EPHA10, ESPN, FADS1, FAM163B, FAM20A, FANCG, FBXL7, FGF18, FGF6, FLI1, FOXC1, FOXD1, FOXL2NB, FRRS1, GABRQ, GALNT17, GATM, GFUS, GJB1, GLI1, GNAS, GNPTG, GORASP2, GPIHBP1, GPR35, GPRIN3, GPSM1, GRIN1, GRK1, GTF2E1, GTF2IRD1, GYG2, H19, HAAO, HACL1, HAUS7, HCN2, HIVEP1, HOXB13, HOXB9, HRH1, HS3ST6, HSP90AB1, HSPA14, HYI, IFITM5, IFT57, IGSF8, IL21R, INTS11, ISG20, ISLR, ITIH4, JPH3, KAT2B, KCNH2, KCNIP4, KCNJ4, KCNK10, KCNMB2, KCNQ3, KLHL7, KPNA6, KRTAP12-3, LAMTOR2 (PMID 27989131)
- LHX8, LIMS2, LINC00608, LINC03124, LMNB2, LPIN2, LPIN3, LRRC26, LRRC3B, LSP1, LYSMD2, MADCAM1, MAFK, MAGED2, MAGI1, MAPK11, MARK2, MCF2L, MCRIP2, MEF2A, MGAT5B, MICAL1, MIR9-2HG, MLXIPL, MMP12, MPEG1, MRC2, MRPL54, MTNR1B, MYD88, MYH7, MZF1, MZF1-AS1, NDRG4, NDST1, NDUFB4, NDUFS8, NEDD9, NEGR1, NEU4, NEUROG1, NFKBID, NFXL1, NHLRC4, NMRK2, NPR2, NRBP2, NREP, NSMF, NUDT5, OBSCN, OGFR, OR4F5, OSBPL6, OXER1, PAK5, PAK6, PAOX, PCSK4, PDCD6, PEA15, PEAR1, PER2, PGAP6, PGRMC2, PIGQ, PIWIL1, PLA2G2A, PLCD3, PLCH2, PLEC, PLEKHG5, PLEKHM2, PLOD3, PLXNA2, PLXNC1, PNISR, PNPLA7, POLD4, PRDM13, PRDM8, PRKCZ, PRPF31, PRPF6, PRR35, PRRX2, PRSS3, PRXL2B, PTK2, PUSL1, RAB11FIP2, RAB11FIP3, RAC3, RAI1, RALGDS, RASA3, RAX2, RECQL4, REEP2, REEP6, RFPL2, RGS9, RHPN1, RIC8A, RIMS4, RMI2, RNF183, SAMD10, SAMD8, SBSN, SEMA3F, SEPTIN7, SEPTIN9, SERTM1, SFXN3, SHISAL1, SKIL, SLC12A7, SLC12A9, SLC16A3, SLC29A4, SLC33A2, SLC34A3, SLC39A4, SLC45A4, SLC6A15, SLITRK5, SMARCD3, SNCAIP, SNORA48, SNORD10, SNORD113-1, SNORD113-2, SOCS1, SORCS2, SOX3, SPDYC, SPMIP6, SSTR5, SSTR5-AS1, SUMO3, SYNJ2, SYNPO, SYP, SZT2, TAF4, TAFA5, TBX2, TCP10L3, TDRD3 (PMID 27989131)
- TEDC1, TEX35, TEX9, TGM1, TH, TLCD3B, TMED7, TMED7-TICAM2, TMEM115, TMEM119, TMEM150A, TMEM9, TMOD2, TNFRSF18, TNXB, TP73, TPCN2, TPM2, TPO, TRABD, TRAF7, TRAM1, TRAPPC1, TRIM58, TSPEAR, TTC17, TUBB2B, UAP1L1, UBE2E2, UBE2M, UBQLN4, UNC45B, UNC50, VCP, VEGFA, VIP, VRTN, WDR45B, ZIC4, ZMYND15, ZNF660, ZNF831 (PMID 27989131)

Cyclosporine results in increased methylation of promoter:
- ABHD18, ACOXL, ACP3, AGBL5, ALPK2, AMD1, AMY2B, ANKRD12, AP3M2, AP4E1, ARHGAP24, ATF7, ATP9B, AURKA, AVL9, BAP1, BCAS1, BCL2, BCL2L14, BCL6B, BDNF, BDNF-AS, BEND6, BICC1, BMX, BNC2, BUB1B, C11orf71, C1RL, CADM1, CALU, CAPN3, CASQ2, CCDC157, CCKAR, CCL18, CCR8, CD4, CD53, CD96, CDC26, CDIN1, CELF1, CEP192, CEP57L1, CHRNA9, CHRNB2, CHST6, CLDN14, CLUL1, COL6A3, CPNE7, CSF2RB, CTBP2, CTC1, DEFB126, DHX15, DIP2C, DLG2, DNAAF10, DST, DTNA, EBNA1BP2, EIF3C, EIF3CL, ESR1, FAM133CP, FAM135A, FAM13C, FAM156A, FAM156B, FCRLB, FGD3, FPR2, FREM1, GANC, GASK1A, GCK, GCOM1, GLDN, GOLGA8A, GOLGA8B, GPR19, GRM8, GTF2F2, GTF2H5, GTPBP2, H1-6, HCAR2, HCAR3, HRH2, IFT74, IGSF3, JMJD7-PLA2G4B, KCNG2, KCNJ9, KDM4B, KIAA0586, KIF5B, KIR2DS4, KLHL24, KLRA1P, KRTAP22-1, KRTAP6-2, LAMP3, LCT, LDLRAD4, LGALSL, LINC00324, LINC00469, LINC00488, LINC00964, LINC02860, LRRC19, MAD1L1, MAS1, MBD3L4, MCUB, MEGF6, MEPCE, METAP1, MFAP5, MFN2, MFSD8, MGAT4A, MIER3, MINAR1, MITF, MKNK1, MKRN7P, MNS1, MTCL1, MTUS2, MUTYH, MYO7B, NBPF22P, NBPF4, NBPF6, NCOR1, NEUROD6, NF1, NLRC5, NOL9, NOLC1, NRF1, NTRK2, OMG, OR2T11, OR52B2, OR8U8 (PMID 27989131)
- PANX2, PAXIP1, PCNT, PERP, PITRM1, PLAG1, PPIP5K1, PPRC1, PRAMEF12, PRH1, PRKCQ, PROX2, PRR4, PRR5-ARHGAP8, PSMB1, PSMC5, PSMD14, PTPN3, PTPRE, PVT1, PWRN2, RAD52, RAP2A, RAPGEF5, RBM7, REV1, RGPD1, RHOBTB2, RNASE2, RND3, RNF152, RUNX1T1, SAMD4A, SCGB3A2, SCHIP1, SCN2A, SCP2D1, SCYL3, SEC22B, SERAC1, SETD1A, SETD5, SETD9, SF3A1, SF3B5, SINHCAF, SLC11A1, SLC22A14, SLC22A23, SLC25A15, SLC25A25, SLC25A3, SLC36A1, SLC41A3, SLC45A2, SMAD3, SMARCD2, SMCR8, SNORA53, SNORD116-1, SNORD116-4, SNORD116-5, SNORD116-7, SOAT1, SPATA31D4, SPC25, SPCS2, SPIRE2, SRGAP3, STAG3L1, STAG3L2, STAG3L3, STYXL2, SUDS3, SUGT1P3, SVOPL, SYT14P1, TAS2R31, TAS2R50, TBC1D2B, TBP, TECPR2, TECTA, THUMPD3-AS1, TIAM2, TIE1, TIMM9, TMED10P1, TMPRSS11F, TOP3A, TOP3B, TRPC1, TULP4, TXNDC2, TXNL4B, UBC, UNK, VEPH1, VIT, WASH7P, WASL, XAGE2, ZBED2, ZBTB20, ZDHHC11, ZFAT, ZNF117, ZNF252P, ZNF266, ZNF32, ZNF462, ZNF594, ZNF618, ZNF658, ZNF658B, ZNF664, ZNF792, ZNF805, ZNHIT6 (PMID 27989131)

Cyclosporine affects the expression of mRNA:
- ABCA5, ACSL3, AHCTF1, AKAP9, BARD1, BTN3A3, C5, C8A, C8B, CADPS2, CBS, CCL20, CDT1, CENPH, CENPW, CHAC2, DCK, DTL, EED, FAM43A, FANCI, FIGNL1, FLRT3, GGCT, GINS3, GK, GPAM, GPSM2, GPX8, HAT1, HIPK3, HSPA4L, IARS1, IFI27L1, IGDCC4, LIPG, LOXL4, LRR1, LSM3, MATN3, MCM2, MCM8, MID1IP1, MRPL33, MYLK, NPC1L1, NPTXR, NUDT1, OAS3, PBX3, PCLAF, PHGDH, PHLDB2, PILRB, PRELID2, PROM1, PRSS8, PSMC3IP, RECQL, RNASEH2A, RPA2, RRM1, RRM2, S100A10, SEMA3G, SERPING1, SLBP, SLC17A2, SLC17A9, SLC19A2, SLC43A1, SLC7A2, SLF1, SOX8, STC2, SVIP, TBL2, TMPRSS3, TNFRSF21, TP53INP2, TTC17, TUBB, XRN1, YPEL5, ZDHHC20, ZFP69B, ZNF300 (PMID 25562108)
- ABCB1, ABRACL, ACYP1, ANG, ANKRD37, ANTXR2, ASB16-AS1, BCL2L1, BORA, CCN1, CCN2, CDA, CDKN3, DEPP1, DLEU1, E2F7, ERAP2, F11R, FADS1, FBXO5, FGL1, GPR137B, H1-2, HMGB2, HMOX1, HP, IFI44, INHBE, MST1, NRP1, NT5E, ORC6, ORM1, PCK2, PLOD2, PLSCR4, PPL, PROC, RAB3C, RFC4, RGCC, RIN2, RND1, RPGRIP1L, SAP30, SCNN1A, SFR1, SHCBP1, SLC67A1, SPA17, TAGLN, THAP10, TMEM17, TUBB2B, TXNIP, UGT2B4, USP43, VLDLR, XDH (PMID 20106945)
- ACSL1, ASTN2, CMBL, FAM167A, LAMA3, NQO1, NTPCR, ORAI3, SERTAD1, SESN1, SLCO2B1, SON, TIPARP, VEGFB (PMID 25596134)
- ASNS, CARS1, DDIT3, DNAJB9, EIF4EBP1, HERPUD1, ISG20, MTHFD2, NUCB2, SESN2 (PMID 25224403)
- ABCC2, ABCC3, ABCC4, ABCG2, CYP3A4, NR1H4, NR1I2, NR1I3, SLC10A1 (PMID 24973091)
- APOA4, BBOX1, MIA2, MLLT11, MTTP (PMID 27989131)
- CTSK, TGFB2, TLR4 (PMID 34681664)
- IGF1, MYOCD (PMID 33631201)
- HPR (PMID 30008028)
- NR1D2 (PMID 21632981)
- TF (PMID 21163907)

Cyclosporine results in decreased expression of protein:
- ATF4, BNIP3, CDKN1A (PMID 40023272)
- CYP27A1, CYP7A1, CYP8B1 (PMID 26198044)
- AHR, ITGB4 (PMID 30294794)
- CCND1, NFATC1 (PMID 24244623)
- CLDN10, CLDN12 (PMID 24907557)
- FGF7, HGF (PMID 15250830)
- ICAM1, IL2RA (PMID 12296857)
- ABCB1 (PMID 17096884)
- BCL2 (PMID 12086014)
- CDH1 (PMID 22416070)
- CXCL8 (PMID 15286717)
- FASLG (PMID 9247148)
- IL5 (PMID 7540862)
- PINK1 (PMID 27318970)

Cyclosporine results in increased expression of protein:
- BCL2, IRS1, LAMP1 (PMID 40023272)
- F8, PROC, SERPINC1 (PMID 2859508)
- FGF7, HGF (PMID 15250830)
- ALPL (PMID 1790624)
- ATF3 (PMID 19159671)
- BAX (PMID 35033536)
- CDKN1A (PMID 29309803)
- FASN (PMID 28903485)
- HMOX1 (PMID 26260164)
- HSPA5 (PMID 27358234)
- NGF (PMID 24244623)
- NOS2 (PMID 10760090)
- TGFB1 (PMID 18342291)
- TXNIP (PMID 22147139)
- VIM (PMID 22343435)

Cyclosporine results in decreased activity of protein:
- CTSB, CTSL (PMID 10914799)
- SLC10A1, SULT2A1 (PMID 26198044)
- ABCB1 (PMID 12387747)
- ABCB11 (PMID 12739759)
- ABCC2 (PMID 15618715)
- ABCG2 (PMID 18581209)
- CYP27A1 (PMID 17516993)
- GSR (PMID 25418342)
- IL24 (PMID 14678967)
- REN (PMID 3300326)
- SLCO1B1 (PMID 16316932)

Cyclosporine results in increased phosphorylation of protein:
- ERN1, NFAT (PMID 35033536)
- GSK3A, GSK3B (PMID 22416070)
- MAPK1, MAPK3 (PMID 22147139)
- DNM1L (PMID 34023961)
- RELA (PMID 22343435)

Cyclosporine affects the activity of protein:
- AHR, ATF4, HIF1A, NFE2L2, PPARG, TP53, XBP1 (PMID 25596134)

Cyclosporine results in increased activity of protein:
- CASP3, CASP7 (PMID 22700542)
- GPX1 (PMID 25418342)

Cyclosporine results in increased cleavage of protein:
- CASP3 (PMID 35033536)
- PARP1 (PMID 22155090)

Cyclosporine results in decreased secretion of protein:
- FASLG, IFNG (PMID 11692113)

Cyclosporine results in increased expression of:
- NCR3 (PMID 20736080)
- TGFB1 (PMID 12227681)

Cyclosporine affects the localization of protein:
- NFATC3 (PMID 31822296)
- PTGS2 (PMID 27318970)

Cyclosporine results in decreased activity of protein mutant form:
- ABCB1 (PMID 12711602)

Cyclosporine results in increased secretion of protein:
- IGF1 (PMID 16882103)

Cyclosporine results in decreased degradation of protein:
- NFKBIA (PMID 15286717)

Cyclosporine affects the expression of protein:
- REN (PMID 1851318)

Cyclosporine affects the methylation of promoter:
- SFXN1 (PMID 27989131)

Cyclosporine results in increased metabolism of protein:
- SOD2 (PMID 20106845)

Cyclosporine results in decreased susceptibility to protein:
- TNFSF10 (PMID 23711929)

Cyclosporine results in increased expression of protein alternative form:
- XBP1 (PMID 35033536)

Cyclosporine results in increased splicing of mRNA:
- XBP1 (PMID 35033536)

Interactions in context:
- [Sirolimus co-treated with Cyclosporine] results in decreased expression of ABCA1 protein (PMID 17016853)
- ABCB1 protein affects the export of Cyclosporine (PMID 15964336)
- ABCB1 protein affects the susceptibility to Cyclosporine (PMID 12387747, 28623111)
- ABCB1 protein affects the transport of Cyclosporine (PMID 15964407)
- ABCB1 protein polymorphism affects the susceptibility to Cyclosporine (PMID 15772250)
- ABCB1 protein results in increased transport of Cyclosporine (PMID 17045309)
- Cyclosporine binds to and results in decreased activity of ABCB1 protein (PMID 23976943)
- [Cyclosporine binds to and results in decreased activity of ABCB1 protein] which results in decreased export of Digoxin (PMID 23976943)
- [Cyclosporine co-treated with Raloxifene Hydrochloride] results in decreased expression of ABCB1 mRNA (PMID 17096884)
- [Cyclosporine co-treated with Raloxifene Hydrochloride] results in decreased expression of ABCB1 protein (PMID 17096884)
- Cyclosporine inhibits the reaction [ABCB1 protein affects the export of calcein AM] (PMID 10617675)
- Cyclosporine inhibits the reaction [ABCB1 protein results in decreased susceptibility to Doxorubicin] (PMID 17947497, 7905786)
- Cyclosporine inhibits the reaction [ABCB1 protein results in decreased susceptibility to Vincristine] (PMID 7905786)
- Cyclosporine inhibits the reaction [ABCB1 protein results in decreased uptake of Doxorubicin] (PMID 17947497)
- Cyclosporine inhibits the reaction [ABCB1 protein results in increased chemical synthesis of globotriaosylceramide] (PMID 14662772)
- Cyclosporine inhibits the reaction [ABCB1 protein results in increased chemical synthesis of Glucosylceramides] (PMID 14662772)
- Cyclosporine inhibits the reaction [ABCB1 protein results in increased chemical synthesis of Lactosylceramides] (PMID 14662772)
- Cyclosporine inhibits the reaction [ABCB1 protein results in increased export of Daunorubicin] (PMID 12526924)
- Cyclosporine inhibits the reaction [ABCB1 protein results in increased export of Diazinon] (PMID 16221533)
- Cyclosporine inhibits the reaction [ABCB1 protein results in increased export of Fluorescent Dyes] (PMID 27450509)
- Cyclosporine inhibits the reaction [ABCB1 protein results in increased secretion of fluorexon] (PMID 12235267)
- Cyclosporine inhibits the reaction [ABCB1 protein results in increased secretion of Vinblastine] (PMID 12235267)
- Cyclosporine inhibits the reaction [Verapamil analog results in increased activity of ABCB1 protein mutant form] (PMID 12711602)
- [Cyclosporine results in decreased activity of ABCB1 protein] which results in decreased transport of benzoylaconine (PMID 23200901)
- [Cyclosporine results in decreased activity of ABCB1 protein] which results in decreased transport of benzoylhypaconine (PMID 23200901)
- [Cyclosporine results in decreased activity of ABCB1 protein] which results in decreased transport of benzoylmesaconine (PMID 23200901)
- [Cyclosporine results in decreased activity of ABCB1 protein] which results in decreased transport of hypaconitine (PMID 23200901)
- [Cyclosporine results in decreased activity of ABCB1 protein] which results in decreased transport of mesaconitine (PMID 23200901)
- [Cyclosporine results in decreased activity of ABCB1 protein] which results in increased susceptibility to Paclitaxel (PMID 18673531)
- Plant Extracts affects the reaction [ABCB1 protein results in increased transport of Cyclosporine] (PMID 12545142)
- Cyclosporine inhibits the reaction [ABCB11 protein results in increased transport of Taurocholic Acid] (PMID 24014644)
- Cyclosporine inhibits the reaction [ABCB11 protein results in increased transport of Taurodeoxycholic Acid] (PMID 35101544)
- ABCB1A protein results in increased transport of Cyclosporine (PMID 17045309)
- Cyclosporine inhibits the reaction [ABCB1A protein results in increased export of Daunorubicin] (PMID 16636798)
- Cyclosporine inhibits the reaction [ABCB1A protein results in increased export of Technetium Tc 99m Sestamibi] (PMID 16636798)
- [Glycochenodeoxycholic Acid co-treated with Deoxycholic Acid co-treated with Chenodeoxycholic Acid co-treated with Glycodeoxycholic Acid co-treated with Glycocholic Acid co-treated with Cyclosporine] results in decreased expression of ABCB4 mRNA (PMID 33819548)
- Cyclosporine inhibits the reaction [ABCC1 protein affects the export of 5-carboxyfluorescein diacetate] (PMID 16636798)
- Cyclosporine inhibits the reaction [ABCC1 protein results in decreased susceptibility to Vincristine] (PMID 7954421)
- Cyclosporine inhibits the reaction [ABCC2 protein results in increased transport of 5(6)-carboxy-2',7'-dichlorofluorescein] (PMID 24973091)
- [Cyclosporine results in decreased activity of ABCC2 protein] which affects the transport of 2-amino-1-methyl-6-phenylimidazo(4,5-b)pyridine (PMID 16356829)
- [Cyclosporine results in decreased activity of ABCC2 protein] which results in increased abundance of Lithocholic Acid (PMID 26198044)
- [Cyclosporine co-treated with Glycochenodeoxycholic Acid co-treated with Deoxycholic Acid co-treated with Chenodeoxycholic Acid co-treated with Glycodeoxycholic Acid co-treated with Glycocholic Acid] results in decreased expression of ABCC3 mRNA (PMID 32152650)
- Cyclosporine inhibits the reaction [ABCC3 protein affects the export of 5-carboxyfluorescein diacetate] (PMID 16636798)
- Cyclosporine inhibits the reaction [ABCG2 protein results in increased export of Mitoxantrone] (PMID 16636798)
- Cyclosporine inhibits the reaction [ABCG2 protein results in increased transport of bisbenzimide ethoxide trihydrochloride] (PMID 12869632)
- [Glycochenodeoxycholic Acid co-treated with Deoxycholic Acid co-treated with Chenodeoxycholic Acid co-treated with Glycodeoxycholic Acid co-treated with Glycocholic Acid co-treated with Cyclosporine] results in increased expression of ABCG2 mRNA (PMID 33819548)
- [Glycochenodeoxycholic Acid co-treated with Deoxycholic Acid co-treated with Chenodeoxycholic Acid co-treated with Glycodeoxycholic Acid co-treated with Glycocholic Acid co-treated with Cyclosporine] results in decreased expression of ABCG5 mRNA (PMID 33819548)
- [Glycochenodeoxycholic Acid co-treated with Deoxycholic Acid co-treated with Chenodeoxycholic Acid co-treated with Glycodeoxycholic Acid co-treated with Glycocholic Acid co-treated with Cyclosporine] results in decreased expression of ABCG8 mRNA (PMID 33819548)
- [Glycochenodeoxycholic Acid co-treated with Deoxycholic Acid co-treated with Chenodeoxycholic Acid co-treated with Glycodeoxycholic Acid co-treated with Glycocholic Acid co-treated with Cyclosporine] results in decreased expression of ACSL1 mRNA (PMID 33819548)
- [cobaltous chloride co-treated with Cyclosporine] results in decreased expression of ACTA2 protein (PMID 22343435)
- [Glycochenodeoxycholic Acid co-treated with Deoxycholic Acid co-treated with Chenodeoxycholic Acid co-treated with Glycodeoxycholic Acid co-treated with Glycocholic Acid co-treated with Cyclosporine] results in increased expression of ADGRG1 mRNA (PMID 33819548)
- [Glycochenodeoxycholic Acid co-treated with Deoxycholic Acid co-treated with Chenodeoxycholic Acid co-treated with Glycodeoxycholic Acid co-treated with Glycocholic Acid co-treated with Cyclosporine] results in decreased expression of ADH1C mRNA (PMID 33819548)
- [Glycochenodeoxycholic Acid co-treated with Deoxycholic Acid co-treated with Chenodeoxycholic Acid co-treated with Glycodeoxycholic Acid co-treated with Glycocholic Acid co-treated with Cyclosporine] results in decreased expression of ADH4 mRNA (PMID 33819548)
- [Glycochenodeoxycholic Acid co-treated with Deoxycholic Acid co-treated with Chenodeoxycholic Acid co-treated with Glycodeoxycholic Acid co-treated with Glycocholic Acid co-treated with Cyclosporine] results in decreased expression of ADH6 mRNA (PMID 33819548)
- [Cyclosporine co-treated with Cholic Acids] affects the expression of AGT mRNA (PMID 27344345)
- [Cyclosporine co-treated with Cholic Acids] affects the expression of AGTR1 mRNA (PMID 27344345)
- Cyclosporine inhibits the reaction [9-bromo-5-(4,5-dimethoxy-1,3-dihydroisobenzofuran-1-yl)-4-methoxy-6-methyl-5,6,7,8-tetrahydro-(1,3)-dioxolo(4,5-g)isoquinoline affects the localization of AIFM1 protein] (PMID 20404319)
- [Cyclosporine co-treated with Glycochenodeoxycholic Acid co-treated with Deoxycholic Acid co-treated with Chenodeoxycholic Acid co-treated with Glycodeoxycholic Acid co-treated with Glycocholic Acid] results in decreased expression of AKR1A1 mRNA (PMID 32152650)
- [Glycochenodeoxycholic Acid co-treated with Deoxycholic Acid co-treated with Chenodeoxycholic Acid co-treated with Glycodeoxycholic Acid co-treated with Glycocholic Acid co-treated with Cyclosporine] results in decreased expression of AKR1C4 mRNA (PMID 33819548)
- [Glycochenodeoxycholic Acid co-treated with Deoxycholic Acid co-treated with Chenodeoxycholic Acid co-treated with Glycodeoxycholic Acid co-treated with Glycocholic Acid co-treated with Cyclosporine] results in decreased expression of AKR1D1 mRNA (PMID 33819548)
- [Cyclosporine co-treated with Glycochenodeoxycholic Acid co-treated with Deoxycholic Acid co-treated with Chenodeoxycholic Acid co-treated with Glycodeoxycholic Acid co-treated with Glycocholic Acid] results in decreased expression of AKR7A2 mRNA (PMID 32152650)
- [Cyclosporine co-treated with Glycochenodeoxycholic Acid co-treated with Deoxycholic Acid co-treated with Chenodeoxycholic Acid co-treated with Glycodeoxycholic Acid co-treated with Glycocholic Acid] results in decreased expression of AKR7A3 mRNA (PMID 32152650)
- Cyclosporine inhibits the reaction [Palmitic Acid results in decreased phosphorylation of AKT1 protein] (PMID 40023272)
- Cyclosporine affects the reaction [ALB protein results in increased uptake of decamethrin] (PMID 27016408)
- [Glycochenodeoxycholic Acid co-treated with Deoxycholic Acid co-treated with Chenodeoxycholic Acid co-treated with Glycodeoxycholic Acid co-treated with Glycocholic Acid co-treated with Cyclosporine] results in decreased expression of ALB mRNA (PMID 33819548)
- [Cyclosporine co-treated with Cholic Acids] affects the expression of ALDH1A1 mRNA (PMID 27344345)
- [Glycochenodeoxycholic Acid co-treated with Deoxycholic Acid co-treated with Chenodeoxycholic Acid co-treated with Glycodeoxycholic Acid co-treated with Glycocholic Acid co-treated with Cyclosporine] results in decreased expression of ALPP mRNA (PMID 33819548)
- [Glycochenodeoxycholic Acid co-treated with Deoxycholic Acid co-treated with Chenodeoxycholic Acid co-treated with Glycodeoxycholic Acid co-treated with Glycocholic Acid co-treated with Cyclosporine] results in increased expression of AMPD3 mRNA (PMID 33819548)
- [Cyclosporine co-treated with Glycochenodeoxycholic Acid co-treated with Deoxycholic Acid co-treated with Chenodeoxycholic Acid co-treated with Glycodeoxycholic Acid co-treated with Glycocholic Acid] results in decreased expression of AOX1 mRNA (PMID 32152650)
- [Glycochenodeoxycholic Acid co-treated with Deoxycholic Acid co-treated with Chenodeoxycholic Acid co-treated with Glycodeoxycholic Acid co-treated with Glycocholic Acid co-treated with Cyclosporine] results in decreased expression of APOA1 mRNA (PMID 33819548)
- [Cyclosporine co-treated with Cholic Acids] affects the expression of APOC2 mRNA (PMID 27344345)
- [Cyclosporine co-treated with Cholic Acids] affects the expression of APOC4 mRNA (PMID 27344345)
- [Cyclosporine co-treated with Cholic Acids] affects the expression of APOF mRNA (PMID 27344345)
- [Cyclosporine co-treated with Cholic Acids] affects the expression of ATF4 mRNA (PMID 27344345)
- [Cyclosporine co-treated with Glycochenodeoxycholic Acid co-treated with Deoxycholic Acid co-treated with Chenodeoxycholic Acid co-treated with Glycodeoxycholic Acid co-treated with Glycocholic Acid] results in increased expression of ATF4 mRNA (PMID 32152650)
- Cyclosporine inhibits the reaction [Palmitic Acid results in increased expression of ATF4 protein] (PMID 40023272)
- ATF6 protein affects the reaction [Cyclosporine results in increased expression of XBP1 protein alternative form] (PMID 35033536)
- [Cyclosporine co-treated with Glycochenodeoxycholic Acid co-treated with Deoxycholic Acid co-treated with Chenodeoxycholic Acid co-treated with Glycodeoxycholic Acid co-treated with Glycocholic Acid] results in increased expression of ATF6 mRNA (PMID 32152650)
- [Cyclosporine co-treated with Glycochenodeoxycholic Acid co-treated with Deoxycholic Acid co-treated with Chenodeoxycholic Acid co-treated with Glycodeoxycholic Acid co-treated with Glycocholic Acid] results in increased expression of ATG7 mRNA (PMID 32152650)
- [Glycochenodeoxycholic Acid co-treated with Deoxycholic Acid co-treated with Chenodeoxycholic Acid co-treated with Glycodeoxycholic Acid co-treated with Glycocholic Acid co-treated with Cyclosporine] results in decreased expression of ATP8B1 mRNA (PMID 33819548)
- [Glycochenodeoxycholic Acid co-treated with Deoxycholic Acid co-treated with Chenodeoxycholic Acid co-treated with Glycodeoxycholic Acid co-treated with Glycocholic Acid co-treated with Cyclosporine] results in decreased expression of BAAT mRNA (PMID 33819548)
- [Cyclosporine co-treated with NGF protein] results in increased expression of BAD mRNA (PMID 24244623)
- Cyclosporine inhibits the reaction [Reactive Oxygen Species results in increased expression of BAX protein] (PMID 26884717)
- cobaltous chloride inhibits the reaction [Cyclosporine results in decreased expression of BCL2 protein] (PMID 22343435)
- [Cyclosporine co-treated with NGF protein] results in decreased expression of BCL2 mRNA (PMID 24244623)
